MNXR197174: reaction in the MetaNetX namespace

Reaction: 4-hydroxy-5-methyl-3-furanone (MNXM1370623) + propanal (MNXM821) = (2E)-4-hydroxy-5-methyl-2-propylidene-3(2H)-furanone (MNXM9405) + H2O (WATER)
Mass and charge balanced.

The same reaction in each source database:
- MetaCyc RXN-9561: norfuraneol + 1-propanal => (2E)-4-hydroxy-5-methyl-2-propylidene-3(2H)-furanone + H2O
